Organism: Buchnera aphidicola subsp. Baizongia pistaciae (strain Bp)

Sub-pathway: L-valine from pyruvate
Step 1 of 4: Acetolactate synthase small subunit, gene ilvH (bbp_207), UniProt Q89AP8, EC 2.2.1.6
  2 pyruvate + H(+) = (2S)-2-acetolactate + CO2 [RHEA:25249]
Step 1 of 4: Acetolactate synthase large subunit, gene ilvI (bbp_208), UniProt Q89AP7, EC 2.2.1.6
  2 pyruvate + H(+) = (2S)-2-acetolactate + CO2 [RHEA:25249]
  Cofactors: Mg(2+), thiamine diphosphate
Step 2 of 4: Ketol-acid reductoisomerase (NADP(+)), gene ilvC (bbp_541), UniProt Q89A20, EC 1.1.1.86
  (2R)-2,3-dihydroxy-3-methylbutanoate + NADP(+) = (2S)-2-acetolactate + NADPH + H(+) [RHEA:22068]
  (2R,3R)-2,3-dihydroxy-3-methylpentanoate + NADP(+) = (S)-2-ethyl-2-hydroxy-3-oxobutanoate + NADPH + H(+) [RHEA:13493]
  Cofactors: Mg(2+)
  Function: Involved in the biosynthesis of branched-chain amino acids (BCAA). Catalyzes an alkyl-migration followed by a ketol-acid reduction of (S)-2-acetolactate (S2AL) to yield (R)-2,3-dihydroxy-isovalerate. In the isomerase reaction, S2AL is rearranged via a Mg-dependent methyl migration to produce 3-hydroxy-3-methyl-2-ketobutyrate (HMKB). In the reductase reaction, this 2-ketoacid undergoes a metal-dependent reduction by NADPH to yield (R)-2,3-dihydroxy-isovalerate.
  Evidence for the pathway: by sequence model
Step 3 of 4: Dihydroxy-acid dehydratase, gene ilvD (bbp_542), UniProt P59426, EC 4.2.1.9
  (2R)-2,3-dihydroxy-3-methylbutanoate => 3-methyl-2-oxobutanoate + H2O [RHEA:24809]
  (2R,3R)-2,3-dihydroxy-3-methylpentanoate => (S)-3-methyl-2-oxopentanoate + H2O [RHEA:27694]
  Cofactors: [2Fe-2S] cluster, Mg(2+)
  Function: Functions in the biosynthesis of branched-chain amino acids. Catalyzes the dehydration of (2R,3R)-2,3-dihydroxy-3-methylpentanoate (2,3-dihydroxy-3-methylvalerate) into 2-oxo-3-methylpentanoate (2-oxo-3-methylvalerate) and of (2R)-2,3-dihydroxy-3-methylbutanoate (2,3-dihydroxyisovalerate) into 2-oxo-3-methylbutanoate (2-oxoisovalerate), the penultimate precursor to L-isoleucine and L-valine, respectively.
  Evidence for the pathway: by sequence model

Pathway: L-valine biosynthesis (amino-acid biosynthesis) in Buchnera aphidicola subsp. Baizongia pistaciae (strain Bp).
